Protein: BEM2
Species: Saccharomyces cerevisiae S288C
Database: Gene Ontology annotations (SGD)
Regulator gene: S000000957, GTPase-activating protein BEM2

Regulated targets (2):
- CDC42 (S000004219), Rho family GTPase CDC42: target of GTPase activator activity, direct assay, PMID 12145202; target of GTPase activator activity, mutant phenotype, PMID 12145202
- RHO1 (S000006369), Rho family GTPase RHO1: target of GTPase activator activity, direct assay, PMID 7962098
